FRS3
Organism: Homo sapiens
Protein name: Fibroblast growth factor receptor substrate 3

Receptors in cell-cell communication lists:
FGFR1 (Fibroblast growth factor receptor 1): listed by Cellinker (via LIANA), LIANA consensus